# Rv1219c regulon

Organism: Mycobacterium tuberculosis H37Rv
Source: CoryneRegNet 7

Activated targets (2):
- Rv3714c, hypothetical protein: experimental (Minch et al. 2015), PMID 25581030
Operon starting at Rv1216c
  - Rv1219c, transcriptional regulator: experimental (Minch et al. 2015), PMID 25581030

Repressed targets (5):
- clpB (Rv0384c), chaperone protein ClpB: site TGACGGCGTTGAACA, experimental (Minch et al. 2015), PMID 25581030
- Rv1250, MFS-type drug transporter: site CGATATCGTCGTTGAAC, experimental (Minch et al. 2015), PMID 25581030
- ffh (Rv2916c), signal recognition particle protein: site CGATGCCGATAT, experimental (Minch et al. 2015), PMID 25581030
- Rv1249c, membrane protein: site ACCGATGCGGGTG, experimental (Minch et al. 2015), PMID 25581030
- Rv2729c, integral membrane protein: site CCGGTGCCGGA, experimental (Minch et al. 2015), PMID 25581030

Regulator gene: transcriptional regulator
